ferulate and sinapate biosynthesis

Organism: Arabidopsis thaliana
Source: AraCyc 15.0

Identifier: PWY-5168
Pathway class: Cinnamate Biosynthesis
Linked pathways: sinapaldehyde -> phenylpropanoid biosynthesis; coniferaldehyde -> phenylpropanoid biosynthesis; sinapate -> sinapate ester biosynthesis
Evidence: experimental
References: PMID 11960740, 14503002, 8972602, 11429408, 11967091, 12381722, 15161961, 10430877, 10468559, 14729911, 9721273

Summary:
General background: The formation of the free hydroxycinnamic acids such as caffeate, ferulate and sinapate has long been thought to derive through a series of hydroxylation and methylation reactions at the phenolic ring of cinnamic acid (free phenylpropanoid acid biosynthesis). However, intensive research directed towards the biosynthesis of phenylpropanoids has led to a significant change of the layout and interconnectivity of this central pathway (phenylpropanoid biosynthesis) giving rise to the biosynthesis of a vast variety of major secondary metabolites such as flavonoids, lignins, lignans, stilbenes and aurones [PMID 11960740] [PMID 14503002]. 

The discovery of new enzymes involved in the metabolic sequence of phenyplpropanoids caused the revision of the pathway generating ferulate and sinapate (this pathway) which constitute precursors for e.g. hydroxycinnamic esters (sinapate ester biosynthesis) the main secondary metabolites found in the mustard family [PMID 8972602].

About the pathway: The main stream in the phenylpropanoid pathway has been demonstrated to lead from p-coumarate to the various monolignols via coumaroyl-CoA and coniferyl aldehyde as the main branching intermediates (phenylpropanoid biosynthesis). The phenylpropanoid 3-hydroxylation resulting in the formation of 3,4-hydroxylated phenylpropanoids and their further metabolization has been shown to involve hydroxycinnamoyl-CoA esters as substrates [PMID 11429408] [PMID 11967091] [PMID 12381722] [PMID 15161961] whereas 5-hydroxylation and 5-methylation occur on the level of hydroxycinnamaldehydes and/or hydroxycinnamyl alcohols [PMID 10468559] [PMID 10430877].

The formation of the free phenylpropanoid acids ferulate and sinapate is catalyzed via the oxidation of the corresponding cinnamaldehydes as proposed earlier [PMID 10468559]. The gene (REF1) encoding the enzyme catalyzing the reaction, i.e. cinnamaldehyde dehydrogenase was characterized in Arabidopsis thaliana [PMID 14729911] and shown to possess both coniferyl aldehyde- and sinapyl aldehyde dehydrogenase activity. This enzymatic activity has been found earlier in bacteria where coniferyl aldehyde was converted to ferulate [PMID 9721273].

Reactions in order:
1. H+ + coniferaldehyde + NADPH + oxygen => 5-hydroxy-coniferaldehyde + NADP+ + H2O (EC 1.14.13; RXN-1142)
   enzyme: coniferyl aldehyde 5-hydroxylase, encoded by FAH1 (AT4G36220.1); Km coniferaldehyde 1 µM; evidence: experimental, PMID 10468559
   enzyme: coniferyl aldehyde 5-hydroxylase, encoded by AT5G04330.1; evidence: computational
2. S-adenosyl-L-methionine + 5-hydroxy-coniferaldehyde => H+ + S-adenosyl-L-homocysteine + sinapaldehyde (EC 2.1.1.68; RXN-1143)
   enzyme: 5-hydroxy coniferaldehyde o-methyltransferase, encoded by OMT1 (AT5G54160.1); evidence: experimental, PMID 10468559
   enzyme: caffeate O-methyltransferase, encoded by OMT1 (AT5G54160.1); evidence: computational
3. sinapaldehyde + NADP+ + H2O => 2 H+ + sinapate + NADPH (EC 1.2.1; RXN-8014)
   enzyme: sinapaldehyde dehydrogenase, encoded by ALDH2C4 (AT3G24503.1); Km sinapaldehyde 10 µM; evidence: experimental, PMID 14729911, 12081471. Note: The cDNA encoding hydroxycinnamaldehyde dehydrogenase (HCALDH) was isolated from Arabidopsis thaliana and recombinant expressed in E. coli. The ref1 (reduced epidermal fluorescence) mutants of Arabidopsis lacking this gene accumulated significantly less of the usual amount of sinapate esters indicating the involvement of this gene in the biosynthetic route leading to hydroxycinnamate esters. The recombinant protein from Arabidopsis expressed both coniferaldehyde- and sinapaldehyde dehydrogenase activity resulting in the formation of ferulate and sinapate, respectively. The function of the gene was demonstrated by functional complementation of the ref1 mutant with the wild-type gene, restoring the original pattern of sinapate esters [PMID 14729911]. Aldehyde dehydrogenases are expected to be di - or tetrameric [PMID 12081471] but no further experiments have been done to confirm the protein structure for the Arabidopsis enzyme.
4. NAD(P)+ + coniferaldehyde + H2O => ferulate + NAD(P)H + 2 H+ (EC 1.2.1.68; RXN-1241)
   enzyme: coniferyl aldehyde dehydrogenase, encoded by ALDH2C4 (AT3G24503.1); evidence: experimental, PMID 14729911, 12081471. Note: The cDNA encoding hydroxycinnamaldehyde dehydrogenase (HCALDH) was isolated from Arabidopsis thaliana and recombinant expressed in E. coli. The ref1 (reduced epidermal fluorescence) mutants of Arabidopsis lacking this gene accumulated significantly less of the usual amount of sinapate esters indicating the involvement of this gene in the biosynthetic route leading to hydroxycinnamate esters. The recombinant protein from Arabidopsis expressed both coniferaldehyde- and sinapaldehyde dehydrogenase activity resulting in the formation of ferulate and sinapate, respectively. The function of the gene was demonstrated by functional complementation of the ref1 mutant with the wild-type gene, restoring the original pattern of sinapate esters [PMID 14729911]. Aldehyde dehydrogenases are expected to be di - or tetrameric [PMID 12081471] but no further experiments have been done to confirm the protein structure for the Arabidopsis enzyme.

Genes (4): FAH1, CYP84A4, OMT1, ALDH2C4
